# CG7840, CG7840 gene product from transcript CG7840-RA (Drosophila melanogaster)

Lipid-related gene in the LIPID MAPS Proteome Database (LMP009111). Gene ID 34136. UniProt Q9VLP9.

Synonyms: cg7840; Dmel\CG7840
Map Location: 29A3-29A3
EC Number: 1.3.1.94
Catalytic Activity: Ditrans,polycis-dolichol + NADP(+) = ditrans,polycis-polyprenol + NADPH.
Function: Plays a key role in early steps of protein N-linked glycosylation by being required for the conversion of polyprenol into dolichol. Dolichols are required for the synthesis of dolichol-linked monosaccharides and the oligosaccharide precursor used for N-glycosylation. Acts as a polyprenol reductase that promotes the reduction of the alpha-isoprene unit of polyprenols into dolichols in a NADP-dependent mechanism (By similarity). {ECO:0000250}.
Pathway: Protein modification; protein glycosylation.
Similarity: Belongs to the steroid 5-alpha reductase family. Polyprenol reductase subfamily. {ECO:0000305}.
Subcellular Location: Endoplasmic reticulum membrane {ECO:0000250}; Multi-pass membrane protein {ECO:0000250}.
Reactome pathways: Androgen biosynthesis; Metabolism of steroid hormones and vitamin D; Synthesis of Dolichyl-phosphate; Synthesis of substrates in N-glycan biosythesis
GO function: oxidoreductase activity, acting on the CH-CH group of donors (IEA)
GO process: dolichol-linked oligosaccharide biosynthetic process (ISS); dolichol metabolic process (ISS); polyprenol catabolic process (ISS); protein glycosylation (IEA)
GO component: endoplasmic reticulum (IEA); integral component of membrane (IEA)
Domains: 3-oxo-5-alpha-steroid 4-dehydrogenase, C-terminal